Mal (MGI:MGI:892970)
GO-CAM causal activity model. Organism: Mus musculus.

Annotated activities:
- Mal acts causally upstream of or within positive regulation of extrinsic apoptotic signaling pathway via death domain receptors [direct assay: PMID 12776198]